Compound: Nitroxyl
KEGG compound C20937

## Properties
Formula: NHO
Exact mass: 31.0058
Mol weight: 31.014

## Reactions
Hydroxylamine + 2 Ferricytochrome c <=> Nitroxyl + 2 Ferrocytochrome c + 2 H+ (R10913, EC 1.7.3.6)
Nitroxyl + 2 Ferrocytochrome c + Oxygen + H+ <=> Nitrite + 2 Ferricytochrome c + H2O (R10914, EC 1.7.3.6)

## Cross-references
CAS: 14332-28-6
PubChem: 254741399
PDB-CCD: NO[PDBj]
